ModelSEED biochemistry: EC 3.8.1

44 reactions.

3-Oxopropanoate => H2O + trans-3-Chloroacrylic acid
  trans-3-Chloroacrylic acid chlorohydrolase, rxn03672; EC 3.8.1.-; not balanced as written (MI:Cl:-1/H:-1)
3-Oxopropanoate => H2O + cis-3-Chloroacrylic acid
  cis-3-Chloroacrylic acid chlorohydrolase, rxn03673; EC 3.8.1.-; not balanced as written (MI:Cl:-1/H:-1)
Deisopropylhydroxyatrazine => H2O + Deisopropylatrazine
  rxn03857, rxn03857; EC 3.8.1.-; not balanced as written (MI:Cl:-1/H:-1)
H2O + trans-3-Chloroacrylic acid <=> H+ + Cl- + 3-Oxopropanoate
  trans-3-chloroacrylic acid chlorohydrolase, rxn06906; EC 3.8.1.-; KEGG R05371
H2O + cis-3-Chloroacrylic acid <=> H+ + Cl- + 3-Oxopropanoate
  cis-3-chloroacrylic acid chlorohydrolase, rxn06907; EC 3.8.1.-; KEGG R05372
H2O + Deisopropylatrazine <=> H+ + Cl- + Deisopropylhydroxyatrazine
  R05572, rxn06935; EC 3.8.1.-; KEGG R05572; MetaCyc R465-RXN
2 H2O + Trichloroacetate => 4 H+ + 3 Cl- + Oxalate
  R09157, rxn16019; EC 3.8.1.-; KEGG R09157; MetaCyc RXN-9150
Formaldehyde + 2 H+ + Cl- + HBr => H2O + Bromochloromethane
  Bromochloromethane halidohydrolase, rxn02515; EC 3.8.1.1; KEGG R03523; MetaCyc ALKYLHALIDASE-RXN; Rhea 13765, 13766, 13767, 13768; also called alkyl-halide halidohydrolase; alkylhalidase; haloalkane dehalogenase; haloalkane halidohydrolase
H2O + Chloroacetic acid <=> H+ + Cl- + Glycolate
  Chloroacetic acid halidohydrolase, rxn03599; EC 3.8.1.2, 3.8.1.3; KEGG R05287; MetaCyc DHLBXANAU-RXN; Rhea 25189, 25190, 25191, 25192; also called chloroacetate dehalogenase
H2O + (S)-2-Chloropropanoate <=> H+ + Cl- + D-Lactate
  2-chloroacrylate reductase, rxn41839; EC 3.8.1.2; MetaCyc RXN-15138; Rhea 67956, 67957, 67958, 67959
H+ + Glycolate + F- <=> H2O + HFA
  R02857, rxn02050; EC 3.8.1.3; KEGG R02857; MetaCyc RXN-11761; Rhea 30051, 30052, 30053, 30054; also called fluoroacetate dehalogenase
H2O + Haloacetate <=> 2 H+ + Glycolate + Halide
  Haloacetate halidohydrolase, rxn06154; EC 3.8.1.3; KEGG R02336; not balanced as written (CI:1)
H2O + Haloacetates <=> Glycolate + Halides
  haloacetate halidohydrolase, rxn19881; EC 3.8.1.3; MetaCyc HALOACETATE-DEHALOGENASE-RXN; also called haloacetate dehalogenase; monohaloacetate dehalogenase; not balanced as written (CPDFORMERROR)
H2O + Dutch liquid <=> H+ + Cl- + 2-Chloroethanol
  1,2-Dichloroethane halidohydrolase, rxn03596; EC 3.8.1.5; KEGG R05284; MetaCyc DHLAXANAU-RXN; Rhea 25185, 25186, 25187, 25188; also called 1,2-dichloroethane dehalogenase
H2O + trans-1,3-Dichloropropene <=> H+ + Cl- + trans-3-Chloro-2-propene-1-ol
  trans-1,3-Dichloropropene chlorohydrolase, rxn03668; EC 3.8.1.5; KEGG R05367
H2O + cis-1,3-Dichloropropene <=> H+ + Cl- + cis-3-Chloro-2-propene-1-ol
  cis-1,3-Dichloropropene chlorohydrolase, rxn03669; EC 3.8.1.5; KEGG R05368
H2O + 1,3,4,6-Tetrachloro-1,4-cyclohexadiene <=> H+ + Cl- + 2,4,5-Trichloro-2,5-cyclohexadiene-1-ol
  1,3,4,6-tetrachloro-1,4-cyclohexadiene chlorohydrolase, rxn03670; EC 3.8.1.5; KEGG R05369; MetaCyc LINB1-RXN; Rhea 56620, 56621, 56622, 56623
H2O + 2,4,5-Trichloro-2,5-cyclohexadiene-1-ol <=> H+ + Cl- + 2,5-Dichloro-2,5-cyclohexadiene-1,4-diol
  R05370, rxn03671; EC 3.8.1.5; KEGG R05370; MetaCyc LINB2-RXN; Rhea 56624, 56625, 56626, 56627
H2O + 1-Haloalkane <=> H+ + 1-Alcohol + Halide
  1-Haloalkane halidohydrolase, rxn06155; EC 3.8.1.5; KEGG R02337; not balanced as written (CI:1)
H2O + beta-BHC <=> H+ + Cl- + beta-2,3,4,5,6-Pentachlorocyclohexanol
  beta-hexachlorocyclohexane halidohydrolase, rxn07484; EC 3.8.1.5; KEGG R07669
H2O + beta-2,3,4,5,6-Pentachlorocyclohexanol <=> H+ + Cl- + beta-2,3,5,6-Tetrachloro-1,4-cyclohexanediol
  beta-2,3,4,5,6-Pentachlorocyclohexanol halidohydrolase, rxn07485; EC 3.8.1.5; KEGG R07670
H2O + 1-Haloalkanes <=> Halides + Primary-Alcohols
  1-haloalkane halidohydrolase, rxn19882; EC 3.8.1.5; MetaCyc HALOALKANE-DEHALOGENASE-RXN; also called 1-chlorohexane halidohydrolase; 1-haloalkane dehalogenase; haloalkane dehalogenase; not balanced as written (CPDFORMERROR)
H2O + 1,3,4,6-Tetrachloro-1,4-cyclohexadiene <=> H+ + Cl- + 2,4,5-Trichloro-2,5-cyclohexadiene-1-ol
  LINB1-RXN.p, rxn20040; EC 3.8.1.5; KEGG R05369; MetaCyc LINB1-RXN; Rhea 56620, 56621, 56622, 56623; also called 1,3,4,6-Tetrachloro-1,4-cyclohexadiene chlorohydrolase; 1,3,4,6-tetrachloro-1,4-cyclohexadiene chlorohydrolase; obsolete duplicate of rxn03670
H2O + 2,4,5-Trichloro-2,5-cyclohexadiene-1-ol <=> H+ + Cl- + 2,5-Dichloro-2,5-cyclohexadiene-1,4-diol
  LINB2-RXN.p, rxn20041; EC 3.8.1.5; KEGG R05370; MetaCyc LINB2-RXN; Rhea 56624, 56625, 56626, 56627; obsolete duplicate of rxn03671
H2O + Benzene hexachloride <=> H+ + Cl- + 2,3,4,5,6-pentachlorocyclohexanol
  unnamed reaction, rxn41628; EC 3.8.1.5; MetaCyc RXN-19740
H+ + 4-Hydroxybenzoate => H2O + 4-Chlorobenzoate
  4-Chlorobenzoate chlorohydrolase, rxn00969; EC 3.8.1.6; not balanced as written (MI:Cl:-1|CI:1)
H2O + 4-Chlorobenzoate <=> H+ + Cl- + 4-Hydroxybenzoate
  4-Chlorobenzoate chlorohydrolase, rxn05961; EC 3.8.1.6; KEGG R01307; MetaCyc 4-CHLOROBENZOATE-DEHALOGENASE-RXN; Rhea 23440, 23441, 23442, 23443; also called 4-chlorobenzoate dehalogenase; halobenzoate dehalogenase
H2O + 4-Chlorobenzoyl-CoA <=> H+ + 4-Hydroxybenzoyl-CoA
  4-Chlorobenzoyl CoA chlorohydrolase, rxn02870; EC 3.8.1.7; not balanced as written (MI:Cl:-1|CI:1)
H2O + 4-Chlorobenzoyl-CoA <=> H+ + Cl- + 4-Hydroxybenzoyl-CoA
  4-Chlorobenzoyl CoA chlorohydrolase, rxn06588; EC 3.8.1.7; KEGG R04101; MetaCyc 3.8.1.7-RXN; Rhea 14853, 14854, 14855, 14856; also called 4-chlorobenzoyl-CoA dehalogenase
H+ + F- + 4-Hydroxybenzoyl-CoA => H2O + 4-Fluorobenzoyl-CoA
  4-fluorobenzoyl CoA fluorohydrolase, rxn07906; EC 3.8.1.7; KEGG R08118
Hydroxyatrazine => H2O + Atrazine
  Atrazine chlorohydrolase, rxn03844; EC 3.8.1.8; not balanced as written (MI:Cl:-1/H:-1)
H2O + Atrazine <=> H+ + Cl- + Hydroxyatrazine
  Atrazine chlorohydrolase, rxn06933; EC 3.8.1.8; KEGG R05558; MetaCyc 3.8.1.8-RXN; BiGG ATRZCH; Rhea 11312, 11313, 11314, 11315; also called AtzA
H2O + Atrazine => H+ + Cl-
  unnamed reaction, rxn42106; EC 3.8.1.8; MetaCyc 3.8.1.8-RXN; not balanced as written (MI:C:-8/H:-15/N:-5/O:-1)
H2O + R-2-Haloacids <=> H+ + Halide + S-2-Hydroxyacids1
  unnamed reaction, rxn44851; EC 3.8.1.9; MetaCyc RXN-6264; not balanced as written (CI:1)
H2O + (S)-2-Haloacid <=> H+ + Halide + (R)-2-Hydroxyacid
  (S)-2-haloacid halidohydrolase, rxn06500; EC 3.8.1.10, 3.8.1.2; KEGG R03830; not balanced as written (CI:1)
H2O + (R)-2-Haloacid <=> H+ + Halide + (S)-2-Hydroxyacid
  (R)-2-haloacid halidohydrolase, rxn07231; EC 3.8.1.10, 3.8.1.9; KEGG R07308; not balanced as written (CI:1)
H2O + S-2-Haloacids <=> Halides + R-2-Hydroxyacids
  2-haloalkanoid acid halidohydrolase, rxn17387; EC 3.8.1.10; MetaCyc 2-HALOACID-DEHALOGENASE-RXN, 3.8.1.10-RXN; also called (R,S)-2-haloacid dehalogenase (configuration-inverting); (S)-2-haloacid dehalogenase (configuration-inverting); 2-haloacid dehalogenase (configuration-inverting); 2-haloalkanoic acid dehalogenase; not balanced as written (CPDFORMERROR)
H2O + R-2-Haloacids <=> Halides + S-2-Hydroxyacids1
  2-haloalkanoid acid halidohydrolase, rxn18915; EC 3.8.1.10; MetaCyc 3.8.1.9-RXN, RXN-6264; also called (R,S)-2-haloacid dehalogenase (configuration-inverting); (S)-2-haloacid dehalogenase (configuration-inverting); 2-haloacid dehalogenase (configuration-inverting); 2-haloalkanoic acid dehalogenase; not balanced as written (CPDFORMERROR)
H2O + S-2-Haloacids <=> H+ + Halide + (R)-2-Hydroxyacid
  unnamed reaction, rxn42567; EC 3.8.1.10; MetaCyc 2-HALOACID-DEHALOGENASE-RXN; not balanced as written (CI:1)
H2O + (S)-2-Haloacid <=> H+ + Halide + (S)-2-Hydroxyacid
  (S)-2-haloacid dehalogenase (configuration-retaining), rxn07232; EC 3.8.1.11; KEGG R07309; not balanced as written (CI:1)
H2O + (R)-2-Haloacid <=> H+ + Halide + (R)-2-Hydroxyacid
  (R)-2-haloacid dehalogenase (configuration-retaining), rxn07233; EC 3.8.1.11; KEGG R07310; not balanced as written (CI:1)
H2O + S-2-Haloacids <=> Halides + S-2-Hydroxyacids1
  DL-2-haloacid dehalogenase, rxn18914; EC 3.8.1.11; MetaCyc 3.8.1.11-RXN; also called (S)-2-haloacid dehalogenase (configuration-retaining); 2-haloacid dehalogenase (configuration-retaining); 2-haloalkanoic acid dehalogenase; 2-haloalkanoid acid halidohydrolase; not balanced as written (CPDFORMERROR)
H2O + R-2-Haloacids <=> Halides + R-2-Hydroxyacids
  DL-2-haloacid dehalogenase, rxn24143; EC 3.8.1.11; MetaCyc RXN-6263; also called (S)-2-haloacid dehalogenase (configuration-retaining); 2-haloacid dehalogenase (configuration-retaining); 2-haloalkanoic acid dehalogenase; 2-haloalkanoid acid halidohydrolase; not balanced as written (CPDFORMERROR)
H2O + R-2-Haloacids <=> H+ + Halide + (R)-2-Hydroxyacid
  unnamed reaction, rxn42113; EC 3.8.1.11; MetaCyc RXN-6263; not balanced as written (CI:1)